CDC42SE1 (CDC42 small effector 1)
Signalling relations curated in SPIKE. Organism: Homo sapiens.

- Interacts with: CDC42 (Y2H) [PMID 20936779]